DUMP biosynthesis in Salmonella heidelberg (strain SL476)

Class: Pyrimidine metabolism

Sub-pathway: dUMP from dCTP (dUTP route)
Step 1 of 2: dCTP deaminase, gene dcd (SeHA_C2348), UniProt B4T9T3, EC 3.5.4.13
  dCTP + H2O + H(+) = dUTP + NH4(+) [RHEA:22680]
  Evidence for the pathway: by sequence model
Step 2 of 2: Deoxyuridine 5'-triphosphate nucleotidohydrolase, gene dut (SeHA_C4057), UniProt B4T9C4, EC 3.6.1.23
  dUTP + H2O = dUMP + diphosphate + H(+) [RHEA:10248]
  Cofactors: Mg(2+)
  Evidence for the pathway: by sequence model
